Synthetic aluminum silicate (JP18)
KEGG drug D03236
Also called: Aluminum silicate, synthetic; Silicamin (TN)

[Efficacy]
* Antacid

[Class]
* Gastrointestinal agent
* DG01975  Agents for peptic ulcer
* DG01954  Antacid
* DG01680  Aluminum compounds antacid

[Classification]
* Risk category of Japanese OTC drugs > Second-class OTC drugs > Inorganic and organic chemicals > Aluminum silicate
* Risk category of Japanese OTC drugs > Third-class OTC drugs > Inorganic and organic chemicals > Synthetic aluminum silicate
* Drug groups > Gastrointestinal agent > DG01975  Agents for peptic ulcer > DG01954  Antacid > DG01680  Aluminum compounds antacid > DG01872  Aluminum silicate
* Drugs listed in the Japanese Pharmacopoeia > Chemicals

[Comment]
* Chemical structure group: DG01872
* Product (DG01872): D03237<JP>

[Cross-references]
* CAS: 12141-46-7
* PubChem: 17397389
